WT1: The Hinge Between Anemia Correction and Cancer Development in Chronic Kidney Disease
WT1: The Hinge Between Anemia Correction and Cancer Development in Chronic Kidney Disease. Wen-Chin Lee, et al. Front Cell Dev Biol. 2022;10:876723. PMC9019781, F1

Hypothetic roles of WT1 in the development and progression of cancers with HIF pathway activation. In breast, uterine, ovarian, colon, lung, pleural, pancreatic and hematologic malignancies, HIF pathway is known to be activated especially in the hypoxic milieu. HIF-PHIs inhibit PHD catalysis and stabilize more HIF. The increased HIF resulted from either condition will bind to HRE and then transcriptionally activate its downstream genes, including EPO and WT1. Upregulation of WT1 will contribute to tumorigenesis and EMT. The figure was created with BioRender.com.

Automatic matches of the figure's words to Homo sapiens gene names (unchecked): VHL, ARNT, EPO, WT1
